COL3A1 Signaling Pathway
Key event 2414, AOP-Wiki

Level of organisation: Molecular
Component: process Hepatic bridging fibrosis (HP:0012852), action increased
Downstream events: modulation, Extracellular Matrix Composition
Taxa (evidence): Homo sapiens (high), mouse (high)
Life stages: Not Otherwise Specified
Sex: Unspecific

Part of:
- Co-exposure to microplastics and cadmium leading to progression from NAFLD to liver tumorigenesis (AOP 638, as molecular initiating event)

How it works:
This key event is characterised by the abnormal transcriptional activation and protein upregulation of Collagen Type III Alpha 1 (COL3A1). As a core structural component of the extracellular matrix (ECM) in various organs, including the liver, the enrichment and activation of the COL3A1 signalling cascade serve as a critical molecular initiating signalling event that drives tissue remodelling and structural stiffening [1-3].

How it is measured or detected:
Gene Expression Analysis (Transcriptional Level):
RT-qPCR (Reverse Transcription-Quantitative Polymerase Chain Reaction): Widely used to quantify the relative mRNA expression levels of the Col3a1 gene in tissue samples or cultured cells.
Transcriptomics (RNA-Seq / Microarray): High-throughput sequencing can detect the global enrichment of the COL3A1 pathway and related extracellular matrix (ECM)-receptor interaction gene sets via Gene Set Enrichment Analysis (GSEA) or KEGG pathway analysis.

Taxonomic applicability:
The structural organization of Collagen Type III are known to be highly conserved throughout mammalian evolution[4].

References:
1. Xu, Y., Mu, W., Li, J., Ba, Q., & Wang, H. (2021). Chronic cadmium exposure at environmental-relevant level accelerates the development of hepatotoxicity to hepatocarcinogenesis. Science of The Total Environment, 783. doi:10.1016/j.scitotenv.2021.146958
2. Li Y, Jian Y, Zhou J, Zhang M, Zhou Y, Ge Y, Wang H, Mu W. Molecular regulatory networks of microplastics and cadmium mediated hepatotoxicity from NAFLD to tumorigenesis via integrated approaches. Ecotoxicol Environ Saf. 2025 Jul 15;300:118431. doi: 10.1016/j.ecoenv.2025.118431.
3. Chen J, Ge J, Chen W, Zhao Y, Song T, Fu K, Li X, Zheng Y. UPLC-Q-TOF-MS based investigation into the bioactive compounds and molecular mechanisms of Lamiophlomis Herba against hepatic fibrosis. Phytomedicine. 2023 Dec;121:155085. doi: 10.1016/j.phymed.2023.155085. Epub 2023 Sep 16. PMID: 37757709.
4.Gelse K, Pöschl E, Aigner T. Collagens--structure, function, and biosynthesis. Adv Drug Deliv Rev. 2003 Nov 28;55(12):1531-46. doi: 10.1016/j.addr.2003.08.002. PMID: 14623400.